Pathway: propanoyl-CoA degradation
Organism: Bacillus subtilis (strain 168)

Class: Metabolic intermediate metabolism

Sub-pathway: succinyl-CoA from propanoyl-CoA
Step 1 of 3: Putative propionyl-CoA carboxylase beta chain, gene yqjD (BSU23920), UniProt P54541, EC 6.4.1.3
  propanoyl-CoA + hydrogencarbonate + ATP = (S)-methylmalonyl-CoA + ADP + phosphate + H(+) [RHEA:23720]
